# SCO0204 regulon

Organism: Streptomyces coelicolor A3(2)
Source: Abasy Atlas

Activated targets (1):
- SCO0200: strong evidence

Repressed targets (3):
- SCO1541, regulator: strong evidence
- SCO5320, whiE protein I: strong evidence
- SCO5321, polyketide hydroxylase: strong evidence

Targets with no stated sign (8):
- SCO0204: strong evidence
- SCO0207: strong evidence
- SCO2967: strong evidence
- SCO0208: strong evidence
- SCO5979: strong evidence
- SCO5978: strong evidence
- SCO6040: strong evidence
- SCO6041: strong evidence
